Glutamate metabolism in Escherichia coli DH1
Subsystem of iECDH1ME8569_1439, a genome-scale metabolic model of Escherichia coli DH1. It holds 6 reactions and 11 genes.
The model file names no subsystems; reactions are grouped by the subsystem or pathway that their identifiers have in BiGG, VMH, KEGG or MetaCyc, so a group may be only a fragment of its pathway.

- L-Glutamine + H2O -> L-Glutamate + Ammonium in the periplasm. Glutaminase (EC 6.3.5.2, 4.3.3.6, 6.3.5.5, 1.4.7.1, 6.3.5.4, 3.5.1.2, 6.3.4.2, 1.4.1.13, 3.5.1.38), encoded by ansB.
- ATP + L-Glutamate + Ammonium -> ADP + L-Glutamine + H+ + Phosphate in the cytosol. Glutamine synthetase (EC 6.3.1.2), encoded by glnA or puuA.
- L-Glutamine + H2O -> L-Glutamate + Ammonium in the cytosol. Glutaminase (EC 6.3.5.2, 4.3.3.6, 6.3.5.5, 1.4.7.1, 6.3.5.4, 3.5.1.2, 6.3.4.2, 1.4.1.13, 3.5.1.38), encoded by pabB or ybaS or yneH.
- L-Glutamate + H+ -> 4-Aminobutanoate + CO2 in the cytosol. Glutamate Decarboxylase (EC 4.1.1.15), encoded by gadA or gadB.
- L-Glutamate + H2O + NADP+ <-> 2-Oxoglutarate + H+ + NADPH + Ammonium in the cytosol. Glutamate dehydrogenase (NADP) (EC 1.4.1.13, 1.4.1.3, 1.4.1.4), encoded by gdhA.
- 2-Oxoglutarate + L-Glutamine + H+ + NADPH -> 2 L-Glutamate + NADP+ in the cytosol. Glutamate synthase (NADPH) (EC 1.4.1.13), encoded by EcDH1_0495 and EcDH1_0494.

Genes: glnA, puuA, gadA, gadB, gdhA, pabB, ybaS, yneH, ansB, EcDH1_0495, EcDH1_0494